SNX14: innate immunity interactions
Curated in InnateDB. Organism: Homo sapiens.

- HNF1A interacts with SNX14 (physical association). coimmunoprecipitation, hepatocyte, hepatoma cell line, PMID 18160415; affinity chromatography technology, PMID 18160415